CDC7 (Homo sapiens): relations recorded in PhosphoSitePlus

CDC7 changes the state of MCM2 [PMID 10846177, 15210935, 15302935, 16083285, 16446360, 16864800 and 106 more].
CDC7 controls phosphorylation of AURKB [PMID 18220336, 18691976, 20097925, 21712546, 22322096, 31819079 and 1 more]; CLSPN [PMID 18669648, 19413330, 20068231, 20363803, 21406692, 21983960 and 11 more]; DBF4 [PMID 19369195, 20736484, 21406692, 21712546, 21857030, 22424773 and 7 more]; DTD1 [PMID 17287340, 18088087, 18491316, 18669648, 19413330, 19415658 and 36 more]; MCM2 [PMID 15210935, 15302935, 16083285, 16446360, 16864800, 16899510 and 105 more]; MFAP1 [PMID 15302935, 16565220, 17081983, 18220336, 18318008, 18452278 and 48 more]; NCL [PMID 16674116, 16964243, 17081983, 17446864, 17924679, 18212344 and 40 more]; NPM1 [PMID 12058066, 15190079, 16083285, 16912078, 17287340, 17535915 and 46 more]; PSIP1 [PMID 18452278, 19864417, 20068231, 20363803, 21406692, 21983960 and 4 more]; RAD18 [PMID 21098111, 35339488]; TOP2A [PMID 7635160, 7961967, 11699638, 15302935, 16565220, 16964243 and 55 more].
CDC7 has its phosphorylation controlled by CDK1 [PMID 10846177, 27611229]; CDK2 [PMID 10846177, 27611229].